UDP(3-)
Type: small molecule
Organism: Homo sapiens
Identifier: CHEBI:58223

Targets:
- UDP(3-) (small molecule) up-regulates the activity of P2RY6 by chemical activation. PMID 31160049